Transport, Endoplasmic Reticular in Saccharomyces cerevisiae
Subsystem of OptFlux repository model iMH805_775, a genome-scale metabolic model of Saccharomyces cerevisiae. It holds 16 reactions.

1. 6-phospho-D-glucono-1,5-lactone endoplasmic reticular transport via diffusion
   6-phospho-D-glucono-1,5-lactone [cytoplasm] <-> 6-phospho-D-glucono-1,5-lactone [endoplasmic reticulum]

2. ceramide-1 (C24) endoplasmic reticular transport
   Ceramide-1 (Sphinganine:n-C24:0) [cytoplasm] <-> Ceramide-1 (Sphinganine:n-C24:0) [endoplasmic reticulum]

3. ceramide-1 (C26) endoplasmic reticular transport
   Ceramide-1 (Sphinganine:n-C26:0) [cytoplasm] <-> Ceramide-1 (Sphinganine:n-C26:0) [endoplasmic reticulum]

4. ceramide-2 (C24) endoplasmic reticular transport
   Ceramide-2 (Phytosphingosine:n-C24:0) [cytoplasm] <-> Ceramide-2 (Phytosphingosine:n-C24:0) [endoplasmic reticulum]

5. ceramide-2 (C26) endoplasmic reticular transport
   Ceramide-2 (Phytosphingosine:n-C26:0) [cytoplasm] <-> Ceramide-2 (Phytosphingosine:n-C26:0) [endoplasmic reticulum]

6. dolichol phosphate endoplasmic reticular transport via proton symport
   Dolichol phosphate [cytoplasm] + H+ [cytoplasm] <-> Dolichol phosphate [endoplasmic reticulum] + H+ [endoplasmic reticulum]

7. ergosterol endoplasmic reticular transport
   Ergosterol [endoplasmic reticulum] <-> Ergosterol [cytoplasm]

8. Ergosta-5,6,22,24,(28)-tetraen-3beta-ol endoplamic reticular transport
   Ergosta-5,7,22,24,(28)-tetraen-3beta-ol [cytoplasm] <-> Ergosta-5,7,22,24,(28)-tetraen-3beta-ol [endoplasmic reticulum]

9. glucose 6-phosphate endoplasmic reticular transport via diffusion
   D-Glucose 6-phosphate [cytoplasm] <-> D-Glucose 6-phosphate [endoplasmic reticulum]

10. H2O endoplasmic reticulum transport
   H2O [cytoplasm] <-> H2O [endoplasmic reticulum]

11. mannan endoplasmic reticulum transport via diffusion
   Mannan [cytoplasm] <-> Mannan [endoplasmic reticulum]

12. O2  transport, endoplasmic reticulum
   O2 [cytoplasm] <-> O2 [endoplasmic reticulum]

13. phytosphinganine 1-phosphate endoplasmic reticular transport
   Phytosphingosine 1-phosphate [cytoplasm] <-> Phytosphingosine 1-phosphate [endoplasmic reticulum]

14. sphinganine 1-phosphate endoplasmic reticular transport
   Sphinganine 1-phosphate [cytoplasm] <-> Sphinganine 1-phosphate [endoplasmic reticulum]

15. Squalene-2,3-epoxide endoplamic reticular transport
   (S)-Squalene-2,3-epoxide [endoplasmic reticulum] <-> (S)-Squalene-2,3-epoxide [cytoplasm]

16. squalene endoplamic reticular transport
   Squalene [cytoplasm] <-> Squalene [endoplasmic reticulum]